ITPR2 mutation
KEGG variant 3709v1, Homo sapiens
Type: Loss of function
Gene: ITPR2  inositol 1,4,5-trisphosphate-gated calcium channel ITPR2 isoform 1

## Variations
- mutations; OmimVar: 600144

## Networks
- Calcium signaling (nt06528)

## Diseases
- Isolated anhidrosis with normal sweat glands (H02281)

## References
- Klar J et al. Abolished InsP3R2 function inhibits sweat secretion in both humans and mice. J Clin Invest 124:4773-80 (2014) PMID:25329695
